The Intermembrane Phospholipid Translocase (IMPL-T) Family (TC 9.A.69)
============================================================

Transporter Classification Database family. Class 9: Incompletely Characterized Transport Systems; subclass 9.A: Recognized transporters of unknown biochemical mechanism. 4 transport systems.

9.A.69.1.1  The Paraquot-inducible protein (PqiABC) system of intermembrane phospholipid translocation (Nakayama and Zhang-Akiyama 2016). PqiA has 417 aas and 8 TMSs in the inner membrane; PqiB has 546 aas with several repeats that are stacked on each other to form a trans-periplasmic channel for phospholipid transport, and PqiC (ymbA) has 187 aas and possibly one N-terminal TMS is located in or on the outer membrane (Nakayama and Zhang-Akiyama 2016).
Example: PqiABC of E. coli
Substrates: phospholipid
Proteins: pqiA (P0AFL9) - Intermembrane transport protein PqiA - Escherichia coli (strain K12) - 8 TMS - Cell inner membrane / Multi-pass membrane protein; pqiB (P43671) - Intermembrane transport protein PqiB - Escherichia coli (strain K12) - 1 TMS - Cell membrane / Single-pass membrane protein; G0F6K7 - Uncharacterized protein - Escherichia coli UMNF18
Structures: 5UVN

9.A.69.1.2  The YebST system (renamed the LetAB system) of intermembrane phospholipid translocation (Nakayama and Zhang-Akiyama 2016). LetA is a 427 aa protein with 8 TMSs in the cytoplasmic membrane while LetB is an 877 aa protein; it spans the periplasm and has an N-terminal TMS followed by seven repeats that are stacked on top of each other to form a channel across the periplasm. The first repeat accepts the phospholipid from LetA while the seventh repeat interacts with the outer membrane where it delivers the phospholipid (Isom et al. 2020). Santarossa et al. 2025 determined the structure of E. coli LetAB, a phospholipid transporter involved in outer membrane integrity, and found that LetA adopts a distinct architecture that is structurally and evolutionarily unrelated to known transporter families. LetA functions as a pump at one end of a ~225 Å long tunnel formed by its binding partner, MCE protein LetB, creating a pathway for lipid transport between the inner and outer membranes. Unexpectedly, the LetA transmembrane domains adopt a fold that is evolutionarily related to the eukaryotic tetraspanin family of membrane proteins, including TARPs and claudins. LetA has no detectable homology to known transport proteins, and defines a new class of membrane transporters. Through a combination of deep mutational scanning, molecular dynamics simulations, AlphaFold-predicted alternative states, and functional studies, Santarossa et al. 2025 presented a model for how the LetA-like family of membrane transporters may use energy from the proton-motive force to drive the transport of lipids across the bacterial cell envelope.
Example: LetAB (YebST) of E. coli
Substrates: phospholipid
Proteins: letA (P0AD03) - Lipophilic envelope-spanning tunnel protein A - Escherichia coli (strain K12) - 8 TMS - Cell inner membrane / Multi-pass membrane protein; letB (P76272) - Lipophilic envelope-spanning tunnel protein B - Escherichia coli (strain K12) - 3 TMS - Membrane / Single-pass membrane protein
Structures: 6KZ3, 6KZ4, 6V0C, 6V0D, 6V0E, 6V0F, 6V0G, 6V0H, 6V0I, 6V0J, 6VCI

9.A.69.1.3  YebT of 899 aas with possibly 1 N-terminal TMS plus 8 C-terminal TMSs of lower hydropphobicity. However, TC BLAST against 9.A.69.1.2 indicates that there are four repeats, each of about 220 aas in length.
Example: YebT of Desulfomarina profundi
Substrates: phospholipid
Protein: BCL62821.1 - paraquat-inducible protein B - Desulfomarina profundi - 1 TMS

9.A.69.1.4  Mammalian cell entry related domain protein, MCERD, of 890 aas and 1 N-terminal TMS. This and other members of this family show a low degree of sequence similarity with the cholesterol-dependent cytolysin, inerolysin, of 519 aas (TC# 1.C.12.1.17). The latter has 1 N-terminal TMS.
Example: MCERD of Psychromonas ingrahamii
Protein: A1SWU9 - Mammalian cell entry related domain protein - Psychromonas ingrahamii (strain DSM 17664 / CCUG 51855 / 37) - 1 TMS - Membrane